(hexadecanoyl)adenylate (cpd33104) in ModelSEED biochemistry

formula C26H43N5O8P, charge -1, mass 584.628; SMILES CCCCCCCCCCCCCCCC(=O)OP(=O)([O-])OC[C@H]1O[C@@H](n2cnc3c(N)ncnc32)[C@H](O)[C@@H]1O; InChIKey CMRDSXPYXCUXMI-VJUOEERUSA-M

Synonyms: (palmitoyl)adenylate; 5'-O-[(hexadecanoyloxy)phosphinato]adenosine; C16-AMP(1-); hexadecanoyl adenylate(1-); hexadecanoyl-AMP; palmitoyl adenylate(1-); palmitoyl-AMP(1-)

MetaCyc CPD-18709; ChEBI 83627

Formed in:
- ATP + H+ + Palmitate <=> PPi + (hexadecanoyl)adenylate (rxn46203)
Consumed in:
- ACP + (hexadecanoyl)adenylate <=> AMP + H+ (rxn45784)
- (hexadecanoyl)adenylate + holo-[(hydroxy)phthioceranic acid synthase] <=> AMP + H+ + hexadecanoyl-[(hydroxy)phthioceranic acid synthase] (rxn54624)
- ACP + (hexadecanoyl)adenylate <=> AMP + 2 H+ + hexadecanoyl-acp (rxn55501)